Selenocysteinyl-tRNA(Sec) biosynthesis in Thermotoga neapolitana (strain ATCC 49049 / DSM 4359 / NBRC 107923 / NS-E)

Class: Aminoacyl-tRNA biosynthesis

Sub-pathway: L-seryl-tRNA(Sec) from L-serine and tRNA(Sec)
Step 1 of 1: Serine--tRNA ligase, gene serS (CTN_1212), UniProt B9K8V5, EC 6.1.1.11
  tRNA(Ser) + L-serine + ATP = L-seryl-tRNA(Ser) + AMP + diphosphate + H(+) [RHEA:12292]
  tRNA(Sec) + L-serine + ATP = L-seryl-tRNA(Sec) + AMP + diphosphate + H(+) [RHEA:42580]
  Location: Cytoplasm
  Function: Catalyzes the attachment of serine to tRNA(Ser). Is also able to aminoacylate tRNA(Sec) with serine, to form the misacylated tRNA L-seryl-tRNA(Sec), which will be further converted into selenocysteinyl-tRNA(Sec).
  Evidence for the pathway: by sequence model
